Candidate Homo sapiens genes, from OCR of the figure and alias matching: F10, TF, MARK2, F2R, NR1I2, SLC52A2, PWAR1, F2RL1, SLC52A1

Caption: Activation of protease-activated receptors is a major mechanism of tissue factor-coagulation factor VIIa signaling in breast cancer cells. The proteolytic activities of the TF-fVIIa binary complex [potentially (designated as dotted line) ternary complex with fXa] cleave the N-terminal end of PARs. PARs are then activated via intra-molecular binding between the newly created N-terminus and an extracellular loop region of the receptors. Activation of these G-protein-coupled receptors subsequently activates downstream signaling cascades. A number of studies have indicated that PAR2 is crucial for activation of a TF-fVII-driven signaling cascade in breast cancer cells. The role of TF-fVII on PAR1 signaling in breast cancer cells is less evident. FVII: Coagulation factor VII; TF: Tissue factor; PARs: Protease-activated receptors.
Paper: Breast cancer phenotypes regulated by tissue factor-factor VII pathway: Possible therapeutic targets. Shiro Koizume, et al. World J Clin Oncol. 2014 Dec 10;5(5):908-920. PMC4259953, F2
Pathway figure: Activation of protease-activated receptors is a major mechanism of tissue factor-coagulation factor VIIa signaling in breast cancer cells
